SRSF8: pathway-derived functional interactions
Reactome functional interaction network. Organism: Homo sapiens.

- SRSF8 acts on [catalysis, same complex, shared input] ACIN1, AQR, BCAS2, BUD13, BUD31, C9ORF78, CACTIN, CASC3, CCAR1, CCDC12, CDC40, CDC5L, CHERP, CRNKL1, CTNNBL1, CWC15, CWC22, CWC25, CWC27, DDX41, DDX42, DDX46, DHX16, DHX35, DHX38, DHX8, DNAJC8, EIF4A3, FAM32A, FAM50A, GPATCH1, GPKOW, HSPA8, ISY1, LENG1, MAGOH, MAGOHB, MFAP1, NKAP, NSRP1, PHF5A, PLRG1, PNN, PPIE, PPIG, PPIL1, PPIL2, PPIL3, PPIL4, PPP1R8, PPWD1, PRCC, PRKRIP1, PRPF18, PRPF19, PRPF38A, PUF60, RBM17, RBM22, RBM5, RBM8A, RBMX2, RNF113A, RNPS1, SAP18, SDE2, SF3A1, SF3A2, SF3A3, SF3B1, SF3B2, SF3B3, SF3B4, SF3B5, SF3B6, SLU7, SMNDC1, SNIP1, SNRPA1, SNRPB2, SNRPN, SNW1, STEEP1, SYF2, TCERG1, U2SURP, UBL5, UPF3B, WBP4, WDR70, XAB2, YJU2, ZMAT2, ZNF830.
- SRSF8 acts on [catalysis, shared input] CWF19L2, GCFC2, TFIP11.
- SRSF8 acts on and is acted on by [catalysis, same complex, shared input] DHX15, PQBP1, SNRPB, SNRPD1, SNRPD2, SNRPD3, SNRPE, SNRPF, SNRPG, WBP11.
- SRSF8 is functionally linked, without direction, to [same complex, shared input] ALYREF, DDX23, DDX39B, DDX5, DHX9, EFTUD2, GTF2F1, GTF2F2, HTATSF1, IK, LSM2, LSM3, LSM4, LSM5, LSM6, LSM7, LSM8, LUC7L3, MTREX, NCBP1, NCBP2, POLR2A, POLR2B, POLR2C, POLR2D, POLR2E, POLR2F, POLR2G, POLR2H, POLR2I, POLR2J, POLR2K, POLR2L, PPIH, PRP4K, PRPF3, PRPF31, PRPF4, PRPF40A, PRPF6, PRPF8, RBM25, RBM39, RBM42, RBM7, SART1, SF1, SMU1, SNRNP200, SNRNP27, SNRNP40, SNRNP70, SNRPA, SNRPC, SNU13, SRRM1, SRRM2, SRRT, SUGP1, TXNL4A, U2AF1, U2AF1L4, U2AF2, USP39.